Data on one enzyme class from the literature (BRENDA)
Natural substrates and products in Pseudomonas putida: 2-nitrophenol + NADPH + O2 -> ? (involved in metabolism of nitro-aromatic compounds by a strain of Pseudomonas putida) [Zeyer 1986]
Substrates and products in Pseudomonas putida: 2-nitrophenol + NADPH + H+ + O2 -> catechol + nitrite + NADP+ + H2O [Zeyer 1986, Zeyer 1988, Folsom 1997]; 4-chloro-2-nitrophenol + NADPH + O2 -> 4-chlorocatechol + NADP+ + H2O [Zeyer 1986]; 4-formyl-2-nitrophenol + NADPH + O2 -> 4-formyl-1,2-benzenediol + NADP+ + H2O (weak activity) [Zeyer 1986]; 4-methyl-2-nitrophenol + NADPH + O2 -> 4-methylcatechol + NADP+ + H2O [Zeyer 1986, Zeyer 1988]; not: 4-carboxy-2-nitrophenol, 4-nitro-2-nitrophenol [Zeyer 1986]; 2-nitrophenol + NADH + H+ + O2 <=> catechol + nitrite + NAD+ + H2O [Zeyer 1988]; 3-methyl-2-nitrophenol + NADPH + O2 -> 3-methylcatechol + NADP+ + H2O [Zeyer 1988]; 5-methyl-2-nitrophenol + NADPH + O2 -> 5-methylcatechol + NADP+ + H2O [Zeyer 1988]; broad specificity towards alkylated and halogenated o-nitrophenols, overview [Zeyer 1988]
Cofactors in Pseudomonas putida: NADPH [Zeyer 1986, Zeyer 1988]; NADH (very low affinity) [Zeyer 1988]
Metals and ions in Pseudomonas putida: Ca2+ (30% stimulation at 4 mM) [Zeyer 1986]; Mg2+ (50% stimulation at 4 mM, EDTA reverses stimulation) [Zeyer 1986]; Mn2+ (50% stimulation at 4 mM) [Zeyer 1986]; Mg2+ (stimulates) [Zeyer 1988]; Mn2+ (stimulates) [Zeyer 1988]
Inhibitors (-) in Pseudomonas putida: Cu2+ [Zeyer 1986]; 2,4-dinitrophenol (competitive inhibition) [Zeyer 1988]; 2-Nitrophenol (substrate inhibition above 0.02 mM) [Zeyer 1988]; N-ethylmaleimide (80-90% inhibition at 0.008 mM per g protein, irreversible by dilution, inhibition does not affect enzyme activity, but retards translocation of the substrate into the cytoplasm) [Folsom 1997]
Ki in Pseudomonas putida: 0.0005 mM for 2,4-dinitrophenol [Zeyer 1988]
KM in Pseudomonas putida: 0.008 mM for 2-Nitrophenol [Zeyer 1988]; 0.14 mM for NADPH [Zeyer 1988]; 2 mM for NADH [Zeyer 1988]
Specific activity in Pseudomonas putida: 12 µmol/min/mg (with 4-chloro-2-nitrophenol as substrate) [Zeyer 1986]; 50 µmol/min/mg (with 4-methyl-2-nitrophenol as substrate) [Zeyer 1986]; 60 µmol/min/mg (with 2-nitrophenol as substrate) [Zeyer 1986]; 2 µmol/min/mg [Zeyer 1988]
Localisation in Pseudomonas putida: soluble [Zeyer 1986]
Subunits in Pseudomonas putida: monomer (1 * 65000, SDS-PAGE) [Zeyer 1988]
Molecular weight in Pseudomonas putida: 58000 Da (gel filtration) [Zeyer 1988]; 65000 Da (SDS-PAGE) [Zeyer 1988]
pH optimum in Pseudomonas putida: 7.5 (assay at) [Zeyer 1986]; 7.5-8 (o-nitrophenol, 4-chloro-2-nitrophenol) [Zeyer 1988]
pH range in Pseudomonas putida: 6.5-9 (pH 6.5: about 60% of activity maximum, pH 9.0: about 55% of activity maximum) [Zeyer 1988]
pH stability in Pseudomonas putida: 7.5-8 (highest stability) [Zeyer 1988]
Thermal stability in Pseudomonas putida: 4 °C (stable for several hours in 20 mM phosphate buffer or 50 mM Tris buffer) [Zeyer 1988]; 40 °C (2 min, complete inactivation in absence of o-nitrophenol, 2-nitrophenol above 0.2 mM prevents heat inactivation) [Zeyer 1988]
Stability in Pseudomonas putida: 2-nitrophenol stabilizes against heat inactivation [Zeyer 1988]; glycerol stabilizes during storage at -20°C [Zeyer 1988]
Storage in Pseudomonas putida: -20°C, 50% glycerol, less than 25% loss of activity after 5 days [Zeyer 1988]; 4°C, 20 mM phosphate buffer, 50 mM Tris buffer, pH 7.5, 4 mM DTT, less than 35% loss of activity after 5 days [Zeyer 1988]
Purification in Pseudomonas putida: strain B2 [Zeyer 1988]
Natural substrates and products in Alcaligenes sp.: 2-nitrophenol + NADPH + H+ + O2 -> catechol + NADP+ + H2O + nitrite [Xiao 2007]
Substrates and products in Alcaligenes sp.: 1,2-benzoquinone + NADPH + H+ -> catechol + NADP+ (reaction step 2 catalzed by OnpB) [Xiao 2007]; 2-nitrophenol + NADPH + H+ + O2 -> catechol + NADP+ + H2O + nitrite (overall reaction by OnpAB, both OnpA and OnpB are required for catechol formation, overview) [Xiao 2007]; 2-nitrophenol + NADPH + H+ + O2 -> 2-benzoquinone + NADP+ + H2O + nitrite (reaction step 1 catalzed by OnpA) [Xiao 2007]; 4-methyl-2-nitrophenol + NADPH + H+ + O2 -> 4-methyl-catechol + NADP+ + H2O + nitrite (108% of the activity with 2-nitrophenol) [Xiao 2007]; 5-fluoro-2-nitrophenol + NADPH + H+ + O2 -> 5-fluoro-catechol + NADP+ + H2O + nitrite (about 20% of the activity with 2-nitrophenol) [Xiao 2007]
Cofactors in Alcaligenes sp.: FAD (slightly activating, bound to the enzyme) [Xiao 2007]; NADPH [Xiao 2007]
Metals and ions in Alcaligenes sp.: Mg2+ (highly activating) [Xiao 2007]; the enzyme activity is higher in phosphate buffer than in Tris-HCl buffer at pH 7.5 [Xiao 2007]
Source tissue in Alcaligenes sp.: the organism is able to grow on ortho-nitrophenol as the sole source of carbon, nitrogen, and energy [Xiao 2007]
pH optimum in Alcaligenes sp.: 7.5 (assay at) [Xiao 2007]
Temperature optimum in Alcaligenes sp.: 30 °C (assay at) [Xiao 2007]
Cloning in Alcaligenes sp.: genes onpA and onpB, DNA and amino acid sequence determination and analysis, phylogenetic analysis, subcloning and expression in Escherichia coli, co-expression with onpB, but not of onpA alone, in the catechol utilizer Pseudomonas putida strain PaW340 confers the ability to grow on 2-nitrophenol [Xiao 2007]
Natural substrates and products in Lysinibacillus sphaericus: 2-nitrophenol + NADPH + O2 -> ? [Kadiyala 1998]
Substrates and products in Lysinibacillus sphaericus: 2-nitrophenol + NADPH + H+ + O2 -> 3-nitrocatechol + NADP+ + H2O [Kadiyala 1998]; 4-nitroresorcinol + NADPH + O2 -> ? [Kadiyala 1998]; 2-component enzyme system comprising of a flavoprotein reductase and an oxygenase [Kadiyala 1998]
Cofactors in Lysinibacillus sphaericus: FAD [Kadiyala 1998]; NADH [Kadiyala 1998]; NADPH [Kadiyala 1998]
Specific activity in Lysinibacillus sphaericus: 0.04 µmol/min/mg [Kadiyala 1998]
Purification in Lysinibacillus sphaericus: partial [Kadiyala 1998]
Substrates and products in Pseudomonas putida B2: 2-nitrophenol + NADPH + H+ + O2 -> catechol + nitrite + NADP+ + H2O [Zeyer 1986, Zeyer 1988, Folsom 1997]; 4-chloro-2-nitrophenol + NADPH + O2 -> 4-chlorocatechol + NADP+ + H2O [Zeyer 1986]; 4-formyl-2-nitrophenol + NADPH + O2 -> 4-formyl-1,2-benzenediol + NADP+ + H2O (weak activity) [Zeyer 1986]; 4-methyl-2-nitrophenol + NADPH + O2 -> 4-methylcatechol + NADP+ + H2O [Zeyer 1986, Zeyer 1988]; not: 4-carboxy-2-nitrophenol, 4-nitro-2-nitrophenol [Zeyer 1986]; 3-methyl-2-nitrophenol + NADPH + O2 -> 3-methylcatechol + NADP+ + H2O [Zeyer 1988]; 5-methyl-2-nitrophenol + NADPH + O2 -> 5-methylcatechol + NADP+ + H2O [Zeyer 1988]; broad specificity towards alkylated and halogenated o-nitrophenols, overview [Zeyer 1988]
Natural substrates and products in Alcaligenes sp. NyZ215: 2-nitrophenol + NADPH + H+ + O2 -> catechol + NADP+ + H2O + nitrite [Xiao 2007]
Substrates and products in Alcaligenes sp. NyZ215: 1,2-benzoquinone + NADPH + H+ -> catechol + NADP+ (reaction step 2 catalzed by OnpB) [Xiao 2007]; 2-nitrophenol + NADPH + H+ + O2 -> catechol + NADP+ + H2O + nitrite (overall reaction by OnpAB, both OnpA and OnpB are required for catechol formation, overview) [Xiao 2007]; 2-nitrophenol + NADPH + H+ + O2 -> 2-benzoquinone + NADP+ + H2O + nitrite (reaction step 1 catalzed by OnpA) [Xiao 2007]; 4-methyl-2-nitrophenol + NADPH + H+ + O2 -> 4-methyl-catechol + NADP+ + H2O + nitrite (108% of the activity with 2-nitrophenol) [Xiao 2007]
Natural substrates and products in Lysinibacillus sphaericus JS905: 2-nitrophenol + NADPH + O2 -> ? [Kadiyala 1998]
Substrates and products in Lysinibacillus sphaericus JS905: 2-nitrophenol + NADPH + H+ + O2 -> 3-nitrocatechol + NADP+ + H2O [Kadiyala 1998]; 4-nitroresorcinol + NADPH + O2 -> ? [Kadiyala 1998]; 2-component enzyme system comprising of a flavoprotein reductase and an oxygenase [Kadiyala 1998]

Enzyme: EC 1.14.13.31: 2-nitrophenol 2-monooxygenase.
Synonyms: nitrophenol oxygenase, ONP 2-monooxygenase, OnpA, oxygenase, 2-nitrophenol
MetaCyc pathways: 2-nitrophenol degradation
Protein in Pseudomonas putida: studied in [Zeyer 1986, Zeyer 1988, Folsom 1997]
Protein in Alcaligenes sp.: onpA (A7KS54) (ene onpA encoded in the onpABC operon) [Xiao 2007]
Names used in Alcaligenes sp.: ONP 2-monooxygenase [Xiao 2007]; OnpA [Xiao 2007]
Protein in Lysinibacillus sphaericus: studied in [Kadiyala 1998]
Protein in Pseudomonas putida B2: studied in [Zeyer 1986, Zeyer 1988, Folsom 1997]
Protein in Alcaligenes sp. NyZ215: onpA (A7KS54) (ene onpA encoded in the onpABC operon) [Xiao 2007]
Protein in Lysinibacillus sphaericus JS905: studied in [Kadiyala 1998]

References:
[Zeyer 1986] Zeyer, J.; Kocher, H.P.; Timmis, K.N. Influence of para-substituents on the oxidative metabolism of o-nitrophenols by Pseudomonas putida B2 (1986), Appl. Environ. Microbiol., 52, 334-339.
[Zeyer 1988] Zeyer, J.; Kocher, H.P. Purification and characterization of a bacterial nitrophenol oxygenase which converts ortho-nitrophenol to catechol and nitrite (1988), J. Bacteriol., 170, 1789-1794.
[Folsom 1997] Folsom, B.R. Characterization of 2-nitrophenol uptake system of Pseudomonas putida B2 (1997), J. Ind. Microbiol. Biotechnol., 19, 123-129.
[Kadiyala 1998] Kadiyala, V.; Spain, J.C. A two-component monooxygenase catalyzes both the hydroxylation of p-nitrophenol and the oxidative release of nitrite from 4-nitrocatechol in Bacillus sphaericus JS905 (1998), Appl. Environ. Microbiol., 64, 2479-2484.
[Xiao 2007] Xiao, Y.; Zhang, J.J.; Liu, H.; Zhou, N.Y. Molecular characterization of a novel ortho-nitrophenol catabolic gene cluster in Alcaligenes sp. strain NyZ215 (2007), J. Bacteriol., 189, 6587-6593.